# Mitochondrial respiratory chain complex III
Organism: Saccharomyces cerevisiae S288C
Complex Portal accession: CPX-567
Also called: Ubiquinol-cytochrome c reductase complex; b6/f complex; bc1 complex; coenzyme Q-cytochrome c reductase; coenzyme QH2-cytochrome c reductase; complex III; coQH2-cytochrome c oxidoreductase; cyt bc1; Cyt bc1 complex; cytochrome b-c1 complex; cytochrome b-c2 complex; cytochrome bc1 complex; dihydrocoenzyme Q-cytochrome c reductase; f-b6 complex; hydroubiquinone c2 oxidoreductase; plastoquinol-plastocyanin oxidoreductase; QCR; QH2:cytochrome c oxidoreductase; quinol cyt. c oxidoreductase (bc1); quinol-cytochrome c oxidoreductase complex; reduced coenzyme Q-cytochrome c reductase; reduced ubiquinone-cytochrome c oxidoreductase; reduced ubiquinone-cytochrome c reductase; complex III (mitochondrial electron transport); respiratory complex III; ubihydroquinol:cytochrome c oxidoreductase; ubiquinol-cytochrome c oxidoreductase; ubiquinol-cytochrome c reductase; ubiquinol-cytochrome c reductase complex; ubiquinol-cytochrome c-2 oxidoreductase; ubiquinol-cytochrome c1 oxidoreductase; ubiquinol-cytochrome c2 reductase; ubiquinol:cytochrome c reductase; ubiquinol:ferricytochrome c oxidoreductase; ubiquinone-cytochrome b-c1 oxidoreductase; ubiquinone-cytochrome c oxidoreductase; ubiquinone-cytochrome c reductase; Q-cytochrome c oxidoreductase; Mitochondrial electron transport complex III
Assembly: Decamer

Key role in aerobic respiration, in which mitochondrial enzymes accept electrons from electron carriers reduced in glycolysis and the tricarboxylic acid cycle. Ubiquinol-cytochrome c reductase pumps protons into the intermembrane space, creating an electrochemical gradient. This is achieved by oxidizing ubiquinol (ubihydroquinone) which reacts from the membrane phase, reducing cytochrome c in the intermembrane space, and using the free energy change to transport H+ ions across the membrane from the matrix to the inter membrane space. Quinol oxidation occurs in a bifurcated reaction, in which one electron is transferred to a high potential chain and the other to a low potential chain. The high potential chain, consisting of the iron sulfur protein, cyt c1 and cyt c2, transfers the first electron from quinol to an acceptor (cytochrome oxidase). The low potential chain consists of two cyt b hemes, which serve as a pathway through which electrons are transferred across the coupling membrane.

Properties: The whole complex is believed to act as a dimer which binds to a single molecule of cytochrome C.

Gene Ontology: respiratory chain complex III (GO:0045275); mitochondrial inner membrane (GO:0005743); ubiquinol-cytochrome-c reductase activity (GO:0008121); mitochondrial electron transport, ubiquinol to cytochrome c (GO:0006122); electron transfer activity (GO:0009055); cellular respiration (GO:0045333)

Components:
- heme (CHEBI:30413), 1 copy
- Fe2S2 iron-sulfur cluster (CHEBI:49601), 1 copy
- QCR6 (Cytochrome b-c1 complex subunit 6, mitochondrial, UniProt P00127), 1 copy
- QCR7 (Cytochrome b-c1 complex subunit 7, mitochondrial, UniProt P00128), 1 copy
- COB (Cytochrome b, UniProt P00163), 1 copy
- CYT1 (Cytochrome c1, heme protein, mitochondrial, UniProt P07143), 1 copy
- COR1 (Cytochrome b-c1 complex subunit 1, mitochondrial, UniProt P07256), 1 copy
- QCR2 (Cytochrome b-c1 complex subunit 2, mitochondrial, UniProt P07257), 1 copy
- RIP1 (Cytochrome b-c1 complex subunit Rieske, mitochondrial, UniProt P08067), 1 copy
- QCR8 (Cytochrome b-c1 complex subunit 8, mitochondrial, UniProt P08525), 1 copy
- QCR9 (Cytochrome b-c1 complex subunit 9, mitochondrial, UniProt P22289), 1 copy
- QCR10 (Cytochrome b-c1 complex subunit 10, mitochondrial, UniProt P37299), 1 copy

EC: 7.1.1.8
Rhea reactions: RHEA:11484
PDB structures: 3CX5, 1P84, 3CXH
Evidence: physical interaction evidence used in manual assertion (ECO:0000353); intact:EBI-1224354
References: PMID 16937356, PMID 10066163